MNXR160219: Formation of 1-Palmitoylglycerophosphoinositol by Phospholipase A2

Reaction: Phosphatidylinositol (homo sapiens) + H2O = 1-hexadecanoyl-sn-glycero-3-phospho-(1D-myo-inositol) + R total 2 position
Not balanced or not checked.

The same reaction in each source database:
- BiGG PAILPALM_HSPLA2 (Formation of 1-Palmitoylglycerophosphoinositol by Phospholipase A2): H+ + R total 2 position + 1-Palmitoylglycerophosphoinositol = H2O H2O + Phosphatidylinositol (homo sapiens)
